2,2',3',4,4',5-hexachlorobiphenyl (part 12 of 17)
Mus musculus, Comparative Toxicogenomics Database, MeSH C029790

- [2,4,4'-trichlorobiphenyl co-treated with 2,5,2',5'-tetrachlorobiphenyl co-treated with 2,4,5,2',5'-pentachlorobiphenyl co-treated with 2,2',3',4,4',5-hexachlorobiphenyl co-treated with 2,4,5,2',4',5'-hexachlorobiphenyl co-treated with PCB 180] results in decreased expression of PENK mRNA (PMID 25510870)
- [2,4,4'-trichlorobiphenyl co-treated with 2,5,2',5'-tetrachlorobiphenyl co-treated with 2,4,5,2',5'-pentachlorobiphenyl co-treated with 2,2',3',4,4',5-hexachlorobiphenyl co-treated with 2,4,5,2',4',5'-hexachlorobiphenyl co-treated with PCB 180] results in decreased expression of PEX5L mRNA (PMID 25510870)
- [2,4,4'-trichlorobiphenyl co-treated with 2,5,2',5'-tetrachlorobiphenyl co-treated with 2,4,5,2',5'-pentachlorobiphenyl co-treated with 2,2',3',4,4',5-hexachlorobiphenyl co-treated with 2,4,5,2',4',5'-hexachlorobiphenyl co-treated with PCB 180] results in decreased expression of PFDN5 mRNA (PMID 25510870)
- [2,4,4'-trichlorobiphenyl co-treated with 2,5,2',5'-tetrachlorobiphenyl co-treated with 2,4,5,2',5'-pentachlorobiphenyl co-treated with 2,2',3',4,4',5-hexachlorobiphenyl co-treated with 2,4,5,2',4',5'-hexachlorobiphenyl co-treated with PCB 180] results in increased expression of PFKFB1 mRNA (PMID 25510870)
- [2,4,4'-trichlorobiphenyl co-treated with 2,5,2',5'-tetrachlorobiphenyl co-treated with 2,4,5,2',5'-pentachlorobiphenyl co-treated with 2,2',3',4,4',5-hexachlorobiphenyl co-treated with 2,4,5,2',4',5'-hexachlorobiphenyl co-treated with PCB 180] results in decreased expression of PFKP mRNA (PMID 25510870)
- [2,4,4'-trichlorobiphenyl co-treated with 2,5,2',5'-tetrachlorobiphenyl co-treated with 2,4,5,2',5'-pentachlorobiphenyl co-treated with 2,2',3',4,4',5-hexachlorobiphenyl co-treated with 2,4,5,2',4',5'-hexachlorobiphenyl co-treated with PCB 180] results in decreased expression of PGC mRNA (PMID 25510870)
- [2,4,4'-trichlorobiphenyl co-treated with 2,5,2',5'-tetrachlorobiphenyl co-treated with 2,4,5,2',5'-pentachlorobiphenyl co-treated with 2,2',3',4,4',5-hexachlorobiphenyl co-treated with 2,4,5,2',4',5'-hexachlorobiphenyl co-treated with PCB 180] results in decreased expression of PGR mRNA (PMID 25510870)
- [2,4,4'-trichlorobiphenyl co-treated with 2,5,2',5'-tetrachlorobiphenyl co-treated with 2,4,5,2',5'-pentachlorobiphenyl co-treated with 2,2',3',4,4',5-hexachlorobiphenyl co-treated with 2,4,5,2',4',5'-hexachlorobiphenyl co-treated with PCB 180] results in increased expression of PHF20L1 mRNA (PMID 25510870)
- [2,4,4'-trichlorobiphenyl co-treated with 2,5,2',5'-tetrachlorobiphenyl co-treated with 2,4,5,2',5'-pentachlorobiphenyl co-treated with 2,2',3',4,4',5-hexachlorobiphenyl co-treated with 2,4,5,2',4',5'-hexachlorobiphenyl co-treated with PCB 180] results in increased expression of PHF6 mRNA (PMID 25510870)
- [2,4,4'-trichlorobiphenyl co-treated with 2,5,2',5'-tetrachlorobiphenyl co-treated with 2,4,5,2',5'-pentachlorobiphenyl co-treated with 2,2',3',4,4',5-hexachlorobiphenyl co-treated with 2,4,5,2',4',5'-hexachlorobiphenyl co-treated with PCB 180] results in increased expression of PHIP mRNA (PMID 25510870)
- [2,4,4'-trichlorobiphenyl co-treated with 2,5,2',5'-tetrachlorobiphenyl co-treated with 2,4,5,2',5'-pentachlorobiphenyl co-treated with 2,2',3',4,4',5-hexachlorobiphenyl co-treated with 2,4,5,2',4',5'-hexachlorobiphenyl co-treated with PCB 180] results in decreased expression of PHLDB3 mRNA (PMID 25510870)
- [2,4,4'-trichlorobiphenyl co-treated with 2,5,2',5'-tetrachlorobiphenyl co-treated with 2,4,5,2',5'-pentachlorobiphenyl co-treated with 2,2',3',4,4',5-hexachlorobiphenyl co-treated with 2,4,5,2',4',5'-hexachlorobiphenyl co-treated with PCB 180] results in increased expression of PHXR4 mRNA (PMID 25510870)
- [2,4,4'-trichlorobiphenyl co-treated with 2,5,2',5'-tetrachlorobiphenyl co-treated with 2,4,5,2',5'-pentachlorobiphenyl co-treated with 2,2',3',4,4',5-hexachlorobiphenyl co-treated with 2,4,5,2',4',5'-hexachlorobiphenyl co-treated with PCB 180] results in decreased expression of PHYHIP mRNA (PMID 25510870)
- [2,4,4'-trichlorobiphenyl co-treated with 2,5,2',5'-tetrachlorobiphenyl co-treated with 2,4,5,2',5'-pentachlorobiphenyl co-treated with 2,2',3',4,4',5-hexachlorobiphenyl co-treated with 2,4,5,2',4',5'-hexachlorobiphenyl co-treated with PCB 180] results in increased expression of PIDD1 mRNA (PMID 25510870)
- [2,4,4'-trichlorobiphenyl co-treated with 2,5,2',5'-tetrachlorobiphenyl co-treated with 2,4,5,2',5'-pentachlorobiphenyl co-treated with 2,2',3',4,4',5-hexachlorobiphenyl co-treated with 2,4,5,2',4',5'-hexachlorobiphenyl co-treated with PCB 180] results in increased expression of PIK3CG mRNA (PMID 25510870)
- [2,4,4'-trichlorobiphenyl co-treated with 2,5,2',5'-tetrachlorobiphenyl co-treated with 2,4,5,2',5'-pentachlorobiphenyl co-treated with 2,2',3',4,4',5-hexachlorobiphenyl co-treated with 2,4,5,2',4',5'-hexachlorobiphenyl co-treated with PCB 180] results in decreased expression of PILRB2 mRNA (PMID 25510870)
- [2,4,4'-trichlorobiphenyl co-treated with 2,5,2',5'-tetrachlorobiphenyl co-treated with 2,4,5,2',5'-pentachlorobiphenyl co-treated with 2,2',3',4,4',5-hexachlorobiphenyl co-treated with 2,4,5,2',4',5'-hexachlorobiphenyl co-treated with PCB 180] results in increased expression of PIMREG mRNA (PMID 25510870)
- [2,4,4'-trichlorobiphenyl co-treated with 2,5,2',5'-tetrachlorobiphenyl co-treated with 2,4,5,2',5'-pentachlorobiphenyl co-treated with 2,2',3',4,4',5-hexachlorobiphenyl co-treated with 2,4,5,2',4',5'-hexachlorobiphenyl co-treated with PCB 180] results in decreased expression of PIP5K1C mRNA (PMID 25510870)
- [2,4,4'-trichlorobiphenyl co-treated with 2,5,2',5'-tetrachlorobiphenyl co-treated with 2,4,5,2',5'-pentachlorobiphenyl co-treated with 2,2',3',4,4',5-hexachlorobiphenyl co-treated with 2,4,5,2',4',5'-hexachlorobiphenyl co-treated with PCB 180] results in increased expression of PIRA7 mRNA (PMID 25510870)
- [2,4,4'-trichlorobiphenyl co-treated with 2,5,2',5'-tetrachlorobiphenyl co-treated with 2,4,5,2',5'-pentachlorobiphenyl co-treated with 2,2',3',4,4',5-hexachlorobiphenyl co-treated with 2,4,5,2',4',5'-hexachlorobiphenyl co-treated with PCB 180] results in decreased expression of PITPNM1 mRNA (PMID 25510870)
- [2,4,4'-trichlorobiphenyl co-treated with 2,5,2',5'-tetrachlorobiphenyl co-treated with 2,4,5,2',5'-pentachlorobiphenyl co-treated with 2,2',3',4,4',5-hexachlorobiphenyl co-treated with 2,4,5,2',4',5'-hexachlorobiphenyl co-treated with PCB 180] results in increased expression of PJVK mRNA (PMID 25510870)
- [2,4,4'-trichlorobiphenyl co-treated with 2,5,2',5'-tetrachlorobiphenyl co-treated with 2,4,5,2',5'-pentachlorobiphenyl co-treated with 2,2',3',4,4',5-hexachlorobiphenyl co-treated with 2,4,5,2',4',5'-hexachlorobiphenyl co-treated with PCB 180] results in decreased expression of PLA2G2E mRNA (PMID 25510870)
- [2,4,4'-trichlorobiphenyl co-treated with 2,5,2',5'-tetrachlorobiphenyl co-treated with 2,4,5,2',5'-pentachlorobiphenyl co-treated with 2,2',3',4,4',5-hexachlorobiphenyl co-treated with 2,4,5,2',4',5'-hexachlorobiphenyl co-treated with PCB 180] results in increased expression of PLAGL1 mRNA (PMID 25510870)
- [2,4,4'-trichlorobiphenyl co-treated with 2,5,2',5'-tetrachlorobiphenyl co-treated with 2,4,5,2',5'-pentachlorobiphenyl co-treated with 2,2',3',4,4',5-hexachlorobiphenyl co-treated with 2,4,5,2',4',5'-hexachlorobiphenyl co-treated with PCB 180] results in decreased expression of PLCB4 mRNA (PMID 25510870)
- [2,4,4'-trichlorobiphenyl co-treated with 2,5,2',5'-tetrachlorobiphenyl co-treated with 2,4,5,2',5'-pentachlorobiphenyl co-treated with 2,2',3',4,4',5-hexachlorobiphenyl co-treated with 2,4,5,2',4',5'-hexachlorobiphenyl co-treated with PCB 180] results in decreased expression of PLCD3 mRNA (PMID 25510870)
- [2,4,4'-trichlorobiphenyl co-treated with 2,5,2',5'-tetrachlorobiphenyl co-treated with 2,4,5,2',5'-pentachlorobiphenyl co-treated with 2,2',3',4,4',5-hexachlorobiphenyl co-treated with 2,4,5,2',4',5'-hexachlorobiphenyl co-treated with PCB 180] results in increased expression of PLCG1 mRNA (PMID 25510870)
- [2,4,4'-trichlorobiphenyl co-treated with 2,5,2',5'-tetrachlorobiphenyl co-treated with 2,4,5,2',5'-pentachlorobiphenyl co-treated with 2,2',3',4,4',5-hexachlorobiphenyl co-treated with 2,4,5,2',4',5'-hexachlorobiphenyl co-treated with PCB 180] results in decreased expression of PLCH2 mRNA (PMID 25510870)
- [2,4,4'-trichlorobiphenyl co-treated with 2,5,2',5'-tetrachlorobiphenyl co-treated with 2,4,5,2',5'-pentachlorobiphenyl co-treated with 2,2',3',4,4',5-hexachlorobiphenyl co-treated with 2,4,5,2',4',5'-hexachlorobiphenyl co-treated with PCB 180] results in decreased expression of PLCXD3 mRNA (PMID 25510870)
- [2,4,4'-trichlorobiphenyl co-treated with 2,5,2',5'-tetrachlorobiphenyl co-treated with 2,4,5,2',5'-pentachlorobiphenyl co-treated with 2,2',3',4,4',5-hexachlorobiphenyl co-treated with 2,4,5,2',4',5'-hexachlorobiphenyl co-treated with PCB 180] results in decreased expression of PLEKHA1 mRNA (PMID 25510870)
- [2,4,4'-trichlorobiphenyl co-treated with 2,5,2',5'-tetrachlorobiphenyl co-treated with 2,4,5,2',5'-pentachlorobiphenyl co-treated with 2,2',3',4,4',5-hexachlorobiphenyl co-treated with 2,4,5,2',4',5'-hexachlorobiphenyl co-treated with PCB 180] results in increased expression of PLEKHA6 mRNA (PMID 25510870)
- [2,4,4'-trichlorobiphenyl co-treated with 2,5,2',5'-tetrachlorobiphenyl co-treated with 2,4,5,2',5'-pentachlorobiphenyl co-treated with 2,2',3',4,4',5-hexachlorobiphenyl co-treated with 2,4,5,2',4',5'-hexachlorobiphenyl co-treated with PCB 180] results in decreased expression of PLEKHB1 mRNA (PMID 25510870)
- [2,4,4'-trichlorobiphenyl co-treated with 2,5,2',5'-tetrachlorobiphenyl co-treated with 2,4,5,2',5'-pentachlorobiphenyl co-treated with 2,2',3',4,4',5-hexachlorobiphenyl co-treated with 2,4,5,2',4',5'-hexachlorobiphenyl co-treated with PCB 180] results in decreased expression of PLEKHD1 mRNA (PMID 25510870)
- [2,4,4'-trichlorobiphenyl co-treated with 2,5,2',5'-tetrachlorobiphenyl co-treated with 2,4,5,2',5'-pentachlorobiphenyl co-treated with 2,2',3',4,4',5-hexachlorobiphenyl co-treated with 2,4,5,2',4',5'-hexachlorobiphenyl co-treated with PCB 180] results in decreased expression of PLEKHG6 mRNA (PMID 25510870)
- [2,4,4'-trichlorobiphenyl co-treated with 2,5,2',5'-tetrachlorobiphenyl co-treated with 2,4,5,2',5'-pentachlorobiphenyl co-treated with 2,2',3',4,4',5-hexachlorobiphenyl co-treated with 2,4,5,2',4',5'-hexachlorobiphenyl co-treated with PCB 180] results in increased expression of PLK1 mRNA (PMID 25510870)
- [2,4,4'-trichlorobiphenyl co-treated with 2,5,2',5'-tetrachlorobiphenyl co-treated with 2,4,5,2',5'-pentachlorobiphenyl co-treated with 2,2',3',4,4',5-hexachlorobiphenyl co-treated with 2,4,5,2',4',5'-hexachlorobiphenyl co-treated with PCB 180] results in decreased expression of PLN mRNA (PMID 25510870)
- [2,4,4'-trichlorobiphenyl co-treated with 2,5,2',5'-tetrachlorobiphenyl co-treated with 2,4,5,2',5'-pentachlorobiphenyl co-treated with 2,2',3',4,4',5-hexachlorobiphenyl co-treated with 2,4,5,2',4',5'-hexachlorobiphenyl co-treated with PCB 180] results in increased expression of PLPBP mRNA (PMID 25510870)
- [2,4,4'-trichlorobiphenyl co-treated with 2,5,2',5'-tetrachlorobiphenyl co-treated with 2,4,5,2',5'-pentachlorobiphenyl co-treated with 2,2',3',4,4',5-hexachlorobiphenyl co-treated with 2,4,5,2',4',5'-hexachlorobiphenyl co-treated with PCB 180] results in increased expression of PLPPR1 mRNA (PMID 25510870)
- [2,4,4'-trichlorobiphenyl co-treated with 2,5,2',5'-tetrachlorobiphenyl co-treated with 2,4,5,2',5'-pentachlorobiphenyl co-treated with 2,2',3',4,4',5-hexachlorobiphenyl co-treated with 2,4,5,2',4',5'-hexachlorobiphenyl co-treated with PCB 180] results in increased expression of PLPPR3 mRNA (PMID 25510870)
- [2,4,4'-trichlorobiphenyl co-treated with 2,5,2',5'-tetrachlorobiphenyl co-treated with 2,4,5,2',5'-pentachlorobiphenyl co-treated with 2,2',3',4,4',5-hexachlorobiphenyl co-treated with 2,4,5,2',4',5'-hexachlorobiphenyl co-treated with PCB 180] results in increased expression of PLXNA2 mRNA (PMID 25510870)
- [2,4,4'-trichlorobiphenyl co-treated with 2,5,2',5'-tetrachlorobiphenyl co-treated with 2,4,5,2',5'-pentachlorobiphenyl co-treated with 2,2',3',4,4',5-hexachlorobiphenyl co-treated with 2,4,5,2',4',5'-hexachlorobiphenyl co-treated with PCB 180] results in increased expression of PLXNA3 mRNA (PMID 25510870)
- [2,4,4'-trichlorobiphenyl co-treated with 2,5,2',5'-tetrachlorobiphenyl co-treated with 2,4,5,2',5'-pentachlorobiphenyl co-treated with 2,2',3',4,4',5-hexachlorobiphenyl co-treated with 2,4,5,2',4',5'-hexachlorobiphenyl co-treated with PCB 180] results in decreased expression of PLXNA4OS1 mRNA (PMID 25510870)
- [2,4,4'-trichlorobiphenyl co-treated with 2,5,2',5'-tetrachlorobiphenyl co-treated with 2,4,5,2',5'-pentachlorobiphenyl co-treated with 2,2',3',4,4',5-hexachlorobiphenyl co-treated with 2,4,5,2',4',5'-hexachlorobiphenyl co-treated with PCB 180] results in increased expression of PLXNC1 mRNA (PMID 25510870)
- [2,4,4'-trichlorobiphenyl co-treated with 2,5,2',5'-tetrachlorobiphenyl co-treated with 2,4,5,2',5'-pentachlorobiphenyl co-treated with 2,2',3',4,4',5-hexachlorobiphenyl co-treated with 2,4,5,2',4',5'-hexachlorobiphenyl co-treated with PCB 180] results in decreased expression of PNCK mRNA (PMID 25510870)
- [2,4,4'-trichlorobiphenyl co-treated with 2,5,2',5'-tetrachlorobiphenyl co-treated with 2,4,5,2',5'-pentachlorobiphenyl co-treated with 2,2',3',4,4',5-hexachlorobiphenyl co-treated with 2,4,5,2',4',5'-hexachlorobiphenyl co-treated with PCB 180] results in increased expression of PNISR mRNA (PMID 25510870)
- [2,4,4'-trichlorobiphenyl co-treated with 2,5,2',5'-tetrachlorobiphenyl co-treated with 2,4,5,2',5'-pentachlorobiphenyl co-treated with 2,2',3',4,4',5-hexachlorobiphenyl co-treated with 2,4,5,2',4',5'-hexachlorobiphenyl co-treated with PCB 180] results in increased expression of PNLIP mRNA (PMID 25510870)
- [2,4,4'-trichlorobiphenyl co-treated with 2,5,2',5'-tetrachlorobiphenyl co-treated with 2,4,5,2',5'-pentachlorobiphenyl co-treated with 2,2',3',4,4',5-hexachlorobiphenyl co-treated with 2,4,5,2',4',5'-hexachlorobiphenyl co-treated with PCB 180] results in decreased expression of PNPLA5 mRNA (PMID 25510870)
- [2,4,4'-trichlorobiphenyl co-treated with 2,5,2',5'-tetrachlorobiphenyl co-treated with 2,4,5,2',5'-pentachlorobiphenyl co-treated with 2,2',3',4,4',5-hexachlorobiphenyl co-treated with 2,4,5,2',4',5'-hexachlorobiphenyl co-treated with PCB 180] results in increased expression of POLA1 mRNA (PMID 25510870)
- [2,4,4'-trichlorobiphenyl co-treated with 2,5,2',5'-tetrachlorobiphenyl co-treated with 2,4,5,2',5'-pentachlorobiphenyl co-treated with 2,2',3',4,4',5-hexachlorobiphenyl co-treated with 2,4,5,2',4',5'-hexachlorobiphenyl co-treated with PCB 180] results in increased expression of POLA2 mRNA (PMID 25510870)
- [2,4,4'-trichlorobiphenyl co-treated with 2,5,2',5'-tetrachlorobiphenyl co-treated with 2,4,5,2',5'-pentachlorobiphenyl co-treated with 2,2',3',4,4',5-hexachlorobiphenyl co-treated with 2,4,5,2',4',5'-hexachlorobiphenyl co-treated with PCB 180] results in increased expression of POLE mRNA (PMID 25510870)
- [2,4,4'-trichlorobiphenyl co-treated with 2,5,2',5'-tetrachlorobiphenyl co-treated with 2,4,5,2',5'-pentachlorobiphenyl co-treated with 2,2',3',4,4',5-hexachlorobiphenyl co-treated with 2,4,5,2',4',5'-hexachlorobiphenyl co-treated with PCB 180] results in increased expression of POLE2 mRNA (PMID 25510870)
- [2,4,4'-trichlorobiphenyl co-treated with 2,5,2',5'-tetrachlorobiphenyl co-treated with 2,4,5,2',5'-pentachlorobiphenyl co-treated with 2,2',3',4,4',5-hexachlorobiphenyl co-treated with 2,4,5,2',4',5'-hexachlorobiphenyl co-treated with PCB 180] results in increased expression of POLQ mRNA (PMID 25510870)
- [2,4,4'-trichlorobiphenyl co-treated with 2,5,2',5'-tetrachlorobiphenyl co-treated with 2,4,5,2',5'-pentachlorobiphenyl co-treated with 2,2',3',4,4',5-hexachlorobiphenyl co-treated with 2,4,5,2',4',5'-hexachlorobiphenyl co-treated with PCB 180] results in increased expression of POLR1A mRNA (PMID 25510870)
- [2,4,4'-trichlorobiphenyl co-treated with 2,5,2',5'-tetrachlorobiphenyl co-treated with 2,4,5,2',5'-pentachlorobiphenyl co-treated with 2,2',3',4,4',5-hexachlorobiphenyl co-treated with 2,4,5,2',4',5'-hexachlorobiphenyl co-treated with PCB 180] results in decreased expression of POM121L2 mRNA (PMID 25510870)
- [2,4,4'-trichlorobiphenyl co-treated with 2,5,2',5'-tetrachlorobiphenyl co-treated with 2,4,5,2',5'-pentachlorobiphenyl co-treated with 2,2',3',4,4',5-hexachlorobiphenyl co-treated with 2,4,5,2',4',5'-hexachlorobiphenyl co-treated with PCB 180] results in increased expression of POPDC1 mRNA (PMID 25510870)
- [2,4,4'-trichlorobiphenyl co-treated with 2,5,2',5'-tetrachlorobiphenyl co-treated with 2,4,5,2',5'-pentachlorobiphenyl co-treated with 2,2',3',4,4',5-hexachlorobiphenyl co-treated with 2,4,5,2',4',5'-hexachlorobiphenyl co-treated with PCB 180] results in increased expression of POPDC3 mRNA (PMID 25510870)
- [2,4,4'-trichlorobiphenyl co-treated with 2,5,2',5'-tetrachlorobiphenyl co-treated with 2,4,5,2',5'-pentachlorobiphenyl co-treated with 2,2',3',4,4',5-hexachlorobiphenyl co-treated with 2,4,5,2',4',5'-hexachlorobiphenyl co-treated with PCB 180] results in increased expression of POU5F2 mRNA (PMID 25510870)
- [2,4,4'-trichlorobiphenyl co-treated with 2,5,2',5'-tetrachlorobiphenyl co-treated with 2,4,5,2',5'-pentachlorobiphenyl co-treated with 2,2',3',4,4',5-hexachlorobiphenyl co-treated with 2,4,5,2',4',5'-hexachlorobiphenyl co-treated with PCB 180] results in decreased expression of PPFIA3 mRNA (PMID 25510870)
- [2,4,4'-trichlorobiphenyl co-treated with 2,5,2',5'-tetrachlorobiphenyl co-treated with 2,4,5,2',5'-pentachlorobiphenyl co-treated with 2,2',3',4,4',5-hexachlorobiphenyl co-treated with 2,4,5,2',4',5'-hexachlorobiphenyl co-treated with PCB 180] results in decreased expression of PPFIA4 mRNA (PMID 25510870)
- [2,4,4'-trichlorobiphenyl co-treated with 2,5,2',5'-tetrachlorobiphenyl co-treated with 2,4,5,2',5'-pentachlorobiphenyl co-treated with 2,2',3',4,4',5-hexachlorobiphenyl co-treated with 2,4,5,2',4',5'-hexachlorobiphenyl co-treated with PCB 180] results in increased expression of PPM1E mRNA (PMID 25510870)
- [2,4,4'-trichlorobiphenyl co-treated with 2,5,2',5'-tetrachlorobiphenyl co-treated with 2,4,5,2',5'-pentachlorobiphenyl co-treated with 2,2',3',4,4',5-hexachlorobiphenyl co-treated with 2,4,5,2',4',5'-hexachlorobiphenyl co-treated with PCB 180] results in decreased expression of PPM1J mRNA (PMID 25510870)
- [2,4,4'-trichlorobiphenyl co-treated with 2,5,2',5'-tetrachlorobiphenyl co-treated with 2,4,5,2',5'-pentachlorobiphenyl co-treated with 2,2',3',4,4',5-hexachlorobiphenyl co-treated with 2,4,5,2',4',5'-hexachlorobiphenyl co-treated with PCB 180] results in increased expression of PPNR mRNA (PMID 25510870)
- [2,4,4'-trichlorobiphenyl co-treated with 2,5,2',5'-tetrachlorobiphenyl co-treated with 2,4,5,2',5'-pentachlorobiphenyl co-treated with 2,2',3',4,4',5-hexachlorobiphenyl co-treated with 2,4,5,2',4',5'-hexachlorobiphenyl co-treated with PCB 180] results in decreased expression of PPP1R1B mRNA (PMID 25510870)
- [2,4,4'-trichlorobiphenyl co-treated with 2,5,2',5'-tetrachlorobiphenyl co-treated with 2,4,5,2',5'-pentachlorobiphenyl co-treated with 2,2',3',4,4',5-hexachlorobiphenyl co-treated with 2,4,5,2',4',5'-hexachlorobiphenyl co-treated with PCB 180] results in decreased expression of PPP1R1C mRNA (PMID 25510870)
- [2,4,4'-trichlorobiphenyl co-treated with 2,5,2',5'-tetrachlorobiphenyl co-treated with 2,4,5,2',5'-pentachlorobiphenyl co-treated with 2,2',3',4,4',5-hexachlorobiphenyl co-treated with 2,4,5,2',4',5'-hexachlorobiphenyl co-treated with PCB 180] results in decreased expression of PPP1R3A mRNA (PMID 25510870)
- [2,4,4'-trichlorobiphenyl co-treated with 2,5,2',5'-tetrachlorobiphenyl co-treated with 2,4,5,2',5'-pentachlorobiphenyl co-treated with 2,2',3',4,4',5-hexachlorobiphenyl co-treated with 2,4,5,2',4',5'-hexachlorobiphenyl co-treated with PCB 180] results in increased expression of PPP2R2B mRNA (PMID 25510870)
- [2,4,4'-trichlorobiphenyl co-treated with 2,5,2',5'-tetrachlorobiphenyl co-treated with 2,4,5,2',5'-pentachlorobiphenyl co-treated with 2,2',3',4,4',5-hexachlorobiphenyl co-treated with 2,4,5,2',4',5'-hexachlorobiphenyl co-treated with PCB 180] results in decreased expression of PPTC7 mRNA (PMID 25510870)
- [2,4,4'-trichlorobiphenyl co-treated with 2,5,2',5'-tetrachlorobiphenyl co-treated with 2,4,5,2',5'-pentachlorobiphenyl co-treated with 2,2',3',4,4',5-hexachlorobiphenyl co-treated with 2,4,5,2',4',5'-hexachlorobiphenyl co-treated with PCB 180] results in increased expression of PRAMEL4 mRNA (PMID 25510870)
- [2,4,4'-trichlorobiphenyl co-treated with 2,5,2',5'-tetrachlorobiphenyl co-treated with 2,4,5,2',5'-pentachlorobiphenyl co-treated with 2,2',3',4,4',5-hexachlorobiphenyl co-treated with 2,4,5,2',4',5'-hexachlorobiphenyl co-treated with PCB 180] results in increased expression of PRAMEL48 mRNA (PMID 25510870)
- [2,4,4'-trichlorobiphenyl co-treated with 2,5,2',5'-tetrachlorobiphenyl co-treated with 2,4,5,2',5'-pentachlorobiphenyl co-treated with 2,2',3',4,4',5-hexachlorobiphenyl co-treated with 2,4,5,2',4',5'-hexachlorobiphenyl co-treated with PCB 180] results in increased expression of PRC1 mRNA (PMID 25510870)
- [2,4,4'-trichlorobiphenyl co-treated with 2,5,2',5'-tetrachlorobiphenyl co-treated with 2,4,5,2',5'-pentachlorobiphenyl co-treated with 2,2',3',4,4',5-hexachlorobiphenyl co-treated with 2,4,5,2',4',5'-hexachlorobiphenyl co-treated with PCB 180] results in increased expression of PRCP mRNA (PMID 25510870)
- [2,4,4'-trichlorobiphenyl co-treated with 2,5,2',5'-tetrachlorobiphenyl co-treated with 2,4,5,2',5'-pentachlorobiphenyl co-treated with 2,2',3',4,4',5-hexachlorobiphenyl co-treated with 2,4,5,2',4',5'-hexachlorobiphenyl co-treated with PCB 180] results in increased expression of PRDM13 mRNA (PMID 25510870)
- [2,4,4'-trichlorobiphenyl co-treated with 2,5,2',5'-tetrachlorobiphenyl co-treated with 2,4,5,2',5'-pentachlorobiphenyl co-treated with 2,2',3',4,4',5-hexachlorobiphenyl co-treated with 2,4,5,2',4',5'-hexachlorobiphenyl co-treated with PCB 180] results in increased expression of PRDM8 mRNA (PMID 25510870)
- [2,4,4'-trichlorobiphenyl co-treated with 2,5,2',5'-tetrachlorobiphenyl co-treated with 2,4,5,2',5'-pentachlorobiphenyl co-treated with 2,2',3',4,4',5-hexachlorobiphenyl co-treated with 2,4,5,2',4',5'-hexachlorobiphenyl co-treated with PCB 180] results in increased expression of PRDM9 mRNA (PMID 25510870)
- [2,4,4'-trichlorobiphenyl co-treated with 2,5,2',5'-tetrachlorobiphenyl co-treated with 2,4,5,2',5'-pentachlorobiphenyl co-treated with 2,2',3',4,4',5-hexachlorobiphenyl co-treated with 2,4,5,2',4',5'-hexachlorobiphenyl co-treated with PCB 180] results in increased expression of PRIM1 mRNA (PMID 25510870)
- [2,4,4'-trichlorobiphenyl co-treated with 2,5,2',5'-tetrachlorobiphenyl co-treated with 2,4,5,2',5'-pentachlorobiphenyl co-treated with 2,2',3',4,4',5-hexachlorobiphenyl co-treated with 2,4,5,2',4',5'-hexachlorobiphenyl co-treated with PCB 180] affects the expression of PRIM2 mRNA (PMID 25510870)
- [2,4,4'-trichlorobiphenyl co-treated with 2,5,2',5'-tetrachlorobiphenyl co-treated with 2,4,5,2',5'-pentachlorobiphenyl co-treated with 2,2',3',4,4',5-hexachlorobiphenyl co-treated with 2,4,5,2',4',5'-hexachlorobiphenyl co-treated with PCB 180] results in decreased expression of PRKCE mRNA (PMID 25510870)
- [2,4,4'-trichlorobiphenyl co-treated with 2,5,2',5'-tetrachlorobiphenyl co-treated with 2,4,5,2',5'-pentachlorobiphenyl co-treated with 2,2',3',4,4',5-hexachlorobiphenyl co-treated with 2,4,5,2',4',5'-hexachlorobiphenyl co-treated with PCB 180] results in increased expression of PRM1 mRNA (PMID 25510870)
- [2,4,4'-trichlorobiphenyl co-treated with 2,5,2',5'-tetrachlorobiphenyl co-treated with 2,4,5,2',5'-pentachlorobiphenyl co-treated with 2,2',3',4,4',5-hexachlorobiphenyl co-treated with 2,4,5,2',4',5'-hexachlorobiphenyl co-treated with PCB 180] results in decreased expression of PRMT8 mRNA (PMID 25510870)
- [2,4,4'-trichlorobiphenyl co-treated with 2,5,2',5'-tetrachlorobiphenyl co-treated with 2,4,5,2',5'-pentachlorobiphenyl co-treated with 2,2',3',4,4',5-hexachlorobiphenyl co-treated with 2,4,5,2',4',5'-hexachlorobiphenyl co-treated with PCB 180] results in decreased expression of PROCA1 mRNA (PMID 25510870)
- [2,4,4'-trichlorobiphenyl co-treated with 2,5,2',5'-tetrachlorobiphenyl co-treated with 2,4,5,2',5'-pentachlorobiphenyl co-treated with 2,2',3',4,4',5-hexachlorobiphenyl co-treated with 2,4,5,2',4',5'-hexachlorobiphenyl co-treated with PCB 180] results in increased expression of PROKR2 mRNA (PMID 25510870)
- [2,4,4'-trichlorobiphenyl co-treated with 2,5,2',5'-tetrachlorobiphenyl co-treated with 2,4,5,2',5'-pentachlorobiphenyl co-treated with 2,2',3',4,4',5-hexachlorobiphenyl co-treated with 2,4,5,2',4',5'-hexachlorobiphenyl co-treated with PCB 180] results in increased expression of PRPF31 mRNA (PMID 25510870)
- [2,4,4'-trichlorobiphenyl co-treated with 2,5,2',5'-tetrachlorobiphenyl co-treated with 2,4,5,2',5'-pentachlorobiphenyl co-treated with 2,2',3',4,4',5-hexachlorobiphenyl co-treated with 2,4,5,2',4',5'-hexachlorobiphenyl co-treated with PCB 180] results in increased expression of PRR11 mRNA (PMID 25510870)
- [2,4,4'-trichlorobiphenyl co-treated with 2,5,2',5'-tetrachlorobiphenyl co-treated with 2,4,5,2',5'-pentachlorobiphenyl co-treated with 2,2',3',4,4',5-hexachlorobiphenyl co-treated with 2,4,5,2',4',5'-hexachlorobiphenyl co-treated with PCB 180] results in decreased expression of PRR32 mRNA (PMID 25510870)
- [2,4,4'-trichlorobiphenyl co-treated with 2,5,2',5'-tetrachlorobiphenyl co-treated with 2,4,5,2',5'-pentachlorobiphenyl co-treated with 2,2',3',4,4',5-hexachlorobiphenyl co-treated with 2,4,5,2',4',5'-hexachlorobiphenyl co-treated with PCB 180] results in increased expression of PRRG3 mRNA (PMID 25510870)
- [2,4,4'-trichlorobiphenyl co-treated with 2,5,2',5'-tetrachlorobiphenyl co-treated with 2,4,5,2',5'-pentachlorobiphenyl co-treated with 2,2',3',4,4',5-hexachlorobiphenyl co-treated with 2,4,5,2',4',5'-hexachlorobiphenyl co-treated with PCB 180] results in decreased expression of PRSS23 mRNA (PMID 25510870)
- [2,4,4'-trichlorobiphenyl co-treated with 2,5,2',5'-tetrachlorobiphenyl co-treated with 2,4,5,2',5'-pentachlorobiphenyl co-treated with 2,2',3',4,4',5-hexachlorobiphenyl co-treated with 2,4,5,2',4',5'-hexachlorobiphenyl co-treated with PCB 180] results in decreased expression of PRSS8 mRNA (PMID 25510870)
- [2,4,4'-trichlorobiphenyl co-treated with 2,5,2',5'-tetrachlorobiphenyl co-treated with 2,4,5,2',5'-pentachlorobiphenyl co-treated with 2,2',3',4,4',5-hexachlorobiphenyl co-treated with 2,4,5,2',4',5'-hexachlorobiphenyl co-treated with PCB 180] results in increased expression of PRTG mRNA (PMID 25510870)
- [2,4,4'-trichlorobiphenyl co-treated with 2,5,2',5'-tetrachlorobiphenyl co-treated with 2,4,5,2',5'-pentachlorobiphenyl co-treated with 2,2',3',4,4',5-hexachlorobiphenyl co-treated with 2,4,5,2',4',5'-hexachlorobiphenyl co-treated with PCB 180] results in decreased expression of PRUNE2 mRNA (PMID 25510870)
- [2,4,4'-trichlorobiphenyl co-treated with 2,5,2',5'-tetrachlorobiphenyl co-treated with 2,4,5,2',5'-pentachlorobiphenyl co-treated with 2,2',3',4,4',5-hexachlorobiphenyl co-treated with 2,4,5,2',4',5'-hexachlorobiphenyl co-treated with PCB 180] results in increased expression of PRX mRNA (PMID 25510870)
- [2,4,4'-trichlorobiphenyl co-treated with 2,5,2',5'-tetrachlorobiphenyl co-treated with 2,4,5,2',5'-pentachlorobiphenyl co-treated with 2,2',3',4,4',5-hexachlorobiphenyl co-treated with 2,4,5,2',4',5'-hexachlorobiphenyl co-treated with PCB 180] results in decreased expression of PSD mRNA (PMID 25510870)
- [2,4,4'-trichlorobiphenyl co-treated with 2,5,2',5'-tetrachlorobiphenyl co-treated with 2,4,5,2',5'-pentachlorobiphenyl co-treated with 2,2',3',4,4',5-hexachlorobiphenyl co-treated with 2,4,5,2',4',5'-hexachlorobiphenyl co-treated with PCB 180] results in decreased expression of PSD3 mRNA (PMID 25510870)
- [2,4,4'-trichlorobiphenyl co-treated with 2,5,2',5'-tetrachlorobiphenyl co-treated with 2,4,5,2',5'-pentachlorobiphenyl co-treated with 2,2',3',4,4',5-hexachlorobiphenyl co-treated with 2,4,5,2',4',5'-hexachlorobiphenyl co-treated with PCB 180] results in decreased expression of PSG28 mRNA (PMID 25510870)
- [2,4,4'-trichlorobiphenyl co-treated with 2,5,2',5'-tetrachlorobiphenyl co-treated with 2,4,5,2',5'-pentachlorobiphenyl co-treated with 2,2',3',4,4',5-hexachlorobiphenyl co-treated with 2,4,5,2',4',5'-hexachlorobiphenyl co-treated with PCB 180] results in increased expression of PSRC1 mRNA (PMID 25510870)
- [2,4,4'-trichlorobiphenyl co-treated with 2,5,2',5'-tetrachlorobiphenyl co-treated with 2,4,5,2',5'-pentachlorobiphenyl co-treated with 2,2',3',4,4',5-hexachlorobiphenyl co-treated with 2,4,5,2',4',5'-hexachlorobiphenyl co-treated with PCB 180] results in decreased expression of PTBP3 mRNA (PMID 25510870)
